# DDIT3
Organism: Homo sapiens

Complexes listed under this subunit:
- TRIB3-DDIT3 complex: DDIT3, TRIB3 [CORUM, Compleat; PMID 15775988]
- bZIP transcription factor complex, BATF2-DDIT3: DDIT3, BATF2 [ComplexPortal; PMID 14755292, 23661758, 28186491]
- bZIP transcription factor complex, CEBPB-DDIT3: CEBPB, DDIT3 [ComplexPortal; PMID 23850759, 8657121, 14755292, 28186491]